Pathway: peptidoglycan biosynthesis
Organism: Syntrophus aciditrophicus (strain SB)

Class: Cell wall biogenesis

Member: Phospho-N-acetylmuramoyl-pentapeptide-transferase, gene mraY (SYNAS_06780), UniProt Q2LR51, EC 2.7.8.13
  UDP-N-acetyl-alpha-D-muramoyl-L-alanyl-gamma-D-glutamyl-meso-2,6-diaminopimeloyl-D-alanyl-D-alanine + di-trans,octa-cis-undecaprenyl phosphate = di-trans,octa-cis-undecaprenyl diphospho-N-acetyl-alpha-D-muramoyl-L-alanyl-D-glutamyl-meso-2,6-diaminopimeloyl-D-alanyl-D-alanine + UMP [RHEA:28386]
  Cofactors: Mg(2+)
  Location: Cell inner membrane; Multi-pass membrane protein
  Function: Catalyzes the initial step of the lipid cycle reactions in the biosynthesis of the cell wall peptidoglycan: transfers peptidoglycan precursor phospho-MurNAc-pentapeptide from UDP-MurNAc-pentapeptide onto the lipid carrier undecaprenyl phosphate, yielding undecaprenyl-pyrophosphoryl-MurNAc-pentapeptide, known as lipid I.
  Evidence for the pathway: by sequence model
Member: UDP-N-acetylglucosamine 1-carboxyvinyltransferase, gene murA (SYNAS_26800), UniProt Q2LWV1, EC 2.5.1.7
  phosphoenolpyruvate + UDP-N-acetyl-alpha-D-glucosamine = UDP-N-acetyl-3-O-(1-carboxyvinyl)-alpha-D-glucosamine + phosphate [RHEA:18681]
  Location: Cytoplasm
  Function: Cell wall formation. Adds enolpyruvyl to UDP-N-acetylglucosamine.
  Evidence for the pathway: by sequence model
Member: UDP-N-acetylenolpyruvoylglucosamine reductase, gene murB (SYNAS_06830), UniProt Q2LR56, EC 1.3.1.98
  UDP-N-acetyl-alpha-D-muramate + NADP(+) = UDP-N-acetyl-3-O-(1-carboxyvinyl)-alpha-D-glucosamine + NADPH + H(+) [RHEA:12248]
  Cofactors: FAD
  Location: Cytoplasm
  Function: Cell wall formation.
  Evidence for the pathway: by sequence model
Member: UDP-N-acetylmuramate--L-alanine ligase, gene murC (SYNAS_06820), UniProt Q2LR47, EC 6.3.2.8
  UDP-N-acetyl-alpha-D-muramate + L-alanine + ATP = UDP-N-acetyl-alpha-D-muramoyl-L-alanine + ADP + phosphate + H(+) [RHEA:23372]
  Location: Cytoplasm
  Function: Cell wall formation.
  Evidence for the pathway: by sequence model
Member: UDP-N-acetylmuramoylalanine--D-glutamate ligase, gene murD (SYNAS_06790), UniProt Q2LR50, EC 6.3.2.9
  UDP-N-acetyl-alpha-D-muramoyl-L-alanine + D-glutamate + ATP = UDP-N-acetyl-alpha-D-muramoyl-L-alanyl-D-glutamate + ADP + phosphate + H(+) [RHEA:16429]
  Location: Cytoplasm
  Function: Cell wall formation. Catalyzes the addition of glutamate to the nucleotide precursor UDP-N-acetylmuramoyl-L-alanine (UMA).
  Evidence for the pathway: by sequence model
Member: UDP-N-acetylglucosamine--N-acetylmuramyl-(pentapeptide) pyrophosphoryl-undecaprenol N-acetylglucosamine transferase, gene murG (SYNAS_06810), UniProt Q2LR48, EC 2.4.1.227
  di-trans,octa-cis-undecaprenyl diphospho-N-acetyl-alpha-D-muramoyl-L-alanyl-D-glutamyl-meso-2,6-diaminopimeloyl-D-alanyl-D-alanine + UDP-N-acetyl-alpha-D-glucosamine = di-trans,octa-cis-undecaprenyl diphospho-[N-acetyl-alpha-D-glucosaminyl-(1->4)]-N-acetyl-alpha-D-muramoyl-L-alanyl-D-glutamyl-meso-2,6-diaminopimeloyl-D-alanyl-D-alanine + UDP + H(+) [RHEA:31227]
  Location: Cell inner membrane; Peripheral membrane protein; Cytoplasmic side
  Evidence for the pathway: by sequence model
Member: Glutamate racemase, gene murI (SYNAS_30820), UniProt Q2LXZ9, EC 5.1.1.3
  L-glutamate = D-glutamate [RHEA:12813]
  Function: Provides the (R)-glutamate required for cell wall biosynthesis.
  Evidence for the pathway: by sequence model
